A pathway in Homo sapiens.

Steps of the pathway:
- Protein-A binds IgG
- IgG binds SSL10
- Sbi binds IgG
- VCP binds C3(H2O) (CFB)
- C3(H2O) (CFB) is converted to C3(H2O)Bb
- Efb binds C3(H2O) (CFB)
- Por1A binds C4BP (C4BPA)
- C4BP (C4BPA) binds C4b (C4A)
- C4b (C4A) is converted to C4bC2 (bound by C2)
- C4b (C4A) modifies CR1; CR1 binds C4b (C4A)
- C4b (C4A) modifies VCP; VCP binds C4b (C4A)
- C4b (C4A) modifies DAF (CD55); DAF (CD55) binds C4b (C4A)
- C4b (C4A) modifies SPICE; SPICE binds C4b (C4A)
- C4b (C4A) modifies MCP (CD46); MCP (CD46) binds C4b (C4A)
- C4bC2 is converted to C4b2b (catalysed by C1s)
- Por1B binds C4BP (C4BPA)
- Ehp binds C3(H2O) (CFB)
- FGA binds gC1qR (C1QBP)
- Protein-S (PROS1) binds C4BP (C4BPA)
- Fibrin binds gC1qR (C1QBP)
- LAMB1 binds C3(H2O) (CFB)
- CD40 binds C4BP (C4BPA)
- LAMB1 binds ITGA2
- ITGA2 binds DCN
- C1q binds FKBP13 (FKBP2)
- C1q binds ADIPOQ
- C1q binds IgM
- C1q binds SAP (APCS)
- C1q binds IgG
- C1q binds FN
- C1q binds gC1qR (C1QBP)
- C1q binds CRP
- C1q binds DCN
- C1q binds ALB
- C1q binds ITGA2
- C1q binds C1qRp (CD93)
- C1q binds OmpK36 (KPHS_37010)
- C1q binds PTX3
- C1q binds E-LDL (FKBP2)
- C1q binds CLEC4M
- C1q binds PrP (PRNP)
- C1q binds Heparin
- C1q binds cC1qR (CALR)
- C1q binds C1r
- C1q binds C1s
- Heparin binds C1INH (SERPING1)
- Heparin binds C2
- C1INH (SERPING1) binds MASP1
- C1INH (SERPING1) binds KLKB1
- C1INH (SERPING1) binds FXIIa (F12)
- C1INH (SERPING1) binds FXIa (F11)
- C1INH (SERPING1) binds C3b
- C1INH (SERPING1) binds StcE
- C1INH (SERPING1) modifies Degradation (catalysed by Plasmin)
- C1r binds C1INH (SERPING1)
- C1s binds C1INH (SERPING1)
- LRP2 binds C4BP (C4BPA)
- SFTPA2 binds cC1qR (CALR)
- CFI binds C4BP (C4BPA)
- LRP2 binds C3
- C3 leads to C3(H2O) (CFB)
- C3 is converted to C3 {P} (catalysed by PKC (PRKCA), CK (CSNK1A1), Leishmanial protein kinase-1, PKA (PRKACA))
- C3 leads to Sbi
- C3 is converted to Degradation (catalysed by TFECP)
- C3 leads to C3a
- C3 binds Compstatin
- C3 binds Efb
- C3 binds Ehp
- C3 binds Sbi
- C3 binds FN
- C3 leads to C3b (catalysed by FIXa, FXa, Plasmin, C3bBb, C3bBbP, C4b2b, Thrombin, FXIa, C3(H2O)Bb)
- C3a is converted to C3a-desArg (catalysed by CPB2 (CPN1), CPN (CPN1))
- Efb binds C3d
- Efb binds iC3b
- C3d binds CFHR1 (CFHR2)
- C3d binds (LAMA5, LAMB1, LAMC1)
- CFHR1 (CFHR2) binds LfhA
- iC3b binds APOA1
- iC3b leads to C3d (catalysed by CFI; this step binds C3c)
- iC3b binds CRIg (VSIG4)
- iC3b binds CR1
- iC3b binds CR2
- iC3b binds CR4
- iC3b binds CR3
- CRIg (VSIG4) binds C3c
- C3c binds HSV-gC
- CR1 binds C3c
- CR2 binds C3d
- CR2 binds gp350 (BLLF1)
- CR2 binds CD19
- CR3 binds CD16a (FCGR3A)
- CR3 binds FX (F10)
- CR3 binds Neutrophil inhibitory factor (NIF)
- CR3 binds beta-Glucan
- CD16a (FCGR3A) binds IgG
- Ehp binds C3d
- Ehp binds iC3b
- Sbi binds C3d
- Sbi binds iC3b
- FN binds C3d
- FN binds iC3b
- C3b binds Sbi
- C3b binds Compstatin
- C3b binds Efb
- C3b binds Ehp
- C3b binds FN
- C3b is converted to C3bBb (catalysed by CFD, KLKB1)
- C3b is converted to iC3b (catalysed by CFI, CFH; this step binds C3f)
- C3b binds SCIN (C5)
- C3bBb binds C3bBbP (bound by CFP)
- SCIN (C5) binds iC3b
- SCIN (C5) binds CR1
- Fibrin binds C3
- CbpA binds C3
- CFH binds GNA1870
- CFH binds TXN
- CFH binds Protein M
- CFH binds Gpm1p
- CFH binds ITGA2B
- CFH binds THBS (THBS1)
- CFH binds LfhA
- CFH binds CbpA
- CFH binds Sbi
- CFH binds Degradation (catalysed by KLKB1)
- CFH modifies Sbi
- CFH binds ADM
- CFH binds PTX3
- CFH binds Heparin
- CFH binds IBSP
- CFH binds SELL
- CFH binds CRP
- CFH binds PrP (PRNP)
- CFH binds OPN (SPP1)
- CFH binds C3d
- Gpm1p binds PLG
- SELL binds SELPLG
- SELPLG binds SSL5
- SELPLG binds SSL11
- SELPLG binds SELE
- SELPLG binds SELP
- HSV-gC binds C3
- C5L2 (C5AR2) binds C3a-desArg
- SSL5 binds C3aR1
- C3aR1 binds C3a
- C4a is converted to C4a-desArg (catalysed by CPN (CPN1))
- NS1 binds C4-A (C4A)
- C4-A (C4A) binds Heparin
- C4-A (C4A) binds C4b (C4A) + C4a
- SCIN (C5) binds C3bBb
- TLR2 binds LTA
- LTA modifies MBL2; MBL2 binds LTA
- FCN1 modifies MASP1
- MASP1 modifies MBL2; MBL2 binds MASP1
- cC1qR (CALR) modifies MBL2; MBL2 binds cC1qR (CALR)
- PTX3 binds (FCN2, FCN1)
- CFP binds Heparin
- Heparin binds CFB
- Heparin binds CFD
- Heparin binds HSV-gC
- Heparin binds CFH
- HSV-gC binds C3b
- CFH binds C3b
- IgM binds MBL2
- CRP binds FCN2
- FCN2 modifies MAp19 (MASP2); MAp19 (MASP2) binds FCN2
- MAp19 (MASP2) modifies MBL2
- SSL7 modifies IgA; IgA binds SSL7
- IgA binds MBL2
- IgG binds MBL2
- MAp44 (MASP1) modifies FCN2; FCN2 binds MAp44 (MASP1)
- MAp44 (MASP1) modifies MBL2; MBL2 binds MAp44 (MASP1)
- A2M binds MBL2
- A2M binds KLKB1
- (LAMA5, LAMB1, LAMC1) binds C3b
- DCN binds MBL2
- ITGA2 binds MBL2
- VCP binds C3b
- SPICE binds C3b
- CFP binds C3b
- DAF (CD55) binds C3b
- CR1 binds C3b
- CRIg (VSIG4) binds C3b
- MCP (CD46) binds C3b
- CFHR4 binds C3b
- CFHR1 (CFHR2) binds C3b
- OMCI binds C5
- C5 is converted to C5 (catalysed by Leishmanial protein kinase-1)
- C5 binds SSL7
- C5 is converted to C5b (catalysed by FXIa, RgpA, Plasmin, FIXa, C3bB3bP, C4b2b3b, Thrombin, C3bB3b, FXa; this step binds C5a)
- C5b is converted to C5b6 complex (bound by C6)
- C5b6 complex is converted to C5b67 complex (bound by C7)
- C5b67 complex binds VTN
- C5b67 complex binds Clusterin
- C5b67 complex binds SIC
- C5b67 complex is converted to C5b678 complex (bound by C8 (C8A))
- VTN binds Heparin
- Heparin binds CR3
- Clusterin binds APOA1
- C5b678 complex binds VTN
- C5b678 complex binds Clusterin
- C5b678 complex binds SIC
- C5b678 complex binds CD59
- C5b678 complex is converted to C5b6-9 complex (bound by C9)
- C5b6-9 complex binds VTN
- C5b6-9 complex binds Clusterin
- C5b6-9 complex binds SIC
- C5b6-9 complex binds CD59
- CFHR1 (CFHR2) binds C5
- (ICAM2, ICAM1) binds CR4
- (ICAM2, ICAM1) binds CR3
- SAP (APCS) binds CR3
- (FGB, FGA) binds CR4
- (FGB, FGA) binds CR3
- CD23 (FCER2) binds CR4
- CD23 (FCER2) binds CR3
- PLAUR binds CR3
- ELANE binds CR3
- HS binds CR3
- ClfA binds (FGB, FGA)
- (FGB, FGA) binds FnBPB
- (FGB, FGA) binds Sfb
- (FGB, FGA) binds FnBPA
- (FGB, FGA) binds Protein M
- (FGB, FGA) binds Efb
- (FGB, FGA) binds TXN
- (FGB, FGA) binds ClfB
- (FGB, FGA) binds FXIII (F13A1)
- FnBPB binds FN
- FN binds FnBPA
- Sfb binds FN
- C5aR1 binds ARRB2
- C5aR1 binds WAS
- C5aR1 binds RPS19
- C5aR1 binds GNA15
- C5aR1 binds C5a
- C5aR1 binds GNAI2
- C5aR1 binds GNAI3
- C5aR1 binds Skp
- C5aR1 binds SSL5
- C5aR1 binds CHIPS
- C5a binds Degradation (catalysed by SCP)
- C5a is converted to C5a-desArg (catalysed by CPN (CPN1), CPB2 (CPN1))
- SSL5 binds FPR1
- FPR1 binds fMLP
- CHIPS binds FPR1
- C5L2 (C5AR2) binds C5a
- C5L2 (C5AR2) binds C5a-desArg
- C7 binds Plasmin
- C6 binds Heparin
- Heparin binds C9
- Heparin binds Gpm1p
- C9 binds C9 (catalysed by Leishmanial protein kinase-1)
- Gpm1p binds Plasmin

Also drawn, without a connecting line: FGG; FGB; CFB; LAMA5; LAMC1; SFTPA1; ITGB3; HIV-gp41; C3; CFH; C3b; C3d; CFI; CR1; VCP; ClfA; SPICE; MCP (CD46)

Gene products (127): HSV-gC, FnBPA, FCGR3A, IBSP, C4A, SELE, C3, RgpA, C4BPA, ITGA2, CR2, DCN, FPR1, ClfB, KLKB1, Efb, KPHS_37010, ARRB2, C1QBP, Protein-A, CD55, FGB, FnBPB, C5AR1, SSL7, C3AR1, LAMA5, LfhA, CSNK1A1, Ehp, CFHR2, BLLF1, C5, CPN1, TLR2, SELP, C7, FGA, PTX3, CbpA, PROS1, SFTPA2, C9, C1S, C6, PRNP, C1R, ClfA, CD40, SPP1, Sfb, CALR, SERPING1, CD59, MBL2, stcE, ICAM2, VCP, GNA15, WAS, ALB, THBS1, SIC, FCER2, SELPLG, FGG, SSL10, SCP, CFHR4, GNAI2, MASP1, PRKCA, F12, C5AR2, CFP, HIV-gp41, CD93, ITGB3, CD19, TXN, SSL5, OMCI, FCN2, ITGA2B, ELANE, A2M, skp, CFB, F13A1, PLAUR, PRKACA, GNA1870, ICAM1, C2, Protein M, VTN, CFH, F11, PLG, Sbi, APCS, ADM, C8A, CLEC4M, CHIPS, SSL11, F10, RPS19, MASP2, GNAI3, APOA1, FKBP2, CR1, FCN1, SELL, CFI, LAMB1, SFTPA1, LAMC1, LRP2, CD46, CRP, VSIG4, FN, CFD, ADIPOQ, lfhA

Small molecules: beta-Glucan (CHEBI:28793), LTA (CHEBI:28640), fMLP (CHEBI:53490), Heparin (CHEBI:28304), HS (CHEBI:28815)

Pathway name: Complement system
Organism: Homo sapiens. WikiPathways WP2806.
Classified as: complement system pathway

The complement activation takes place through one or more of the well-established (alternative, classical or lectin) pathways consisting of plasma and membrane-bound proteins. All three pathways converge at the level of complement C3 (doi:10.6072/H0.MP.A004235.01) and are controlled by regulators (doi:10.1038/ni.1923). Complement C3 belongs to the alpha-2-macroglobulin family of proteins, and consists of a alpha-chain and an beta-chain. Cleavage of C3 which can be initiated by one or more of the above three distinct pathways, into C3b [Proteolysis@23-667,749-1663] and C3a [Proteolysis@672-748] is an important step in the complement activation cascade. Classical and lectin pathways, when activated with recognition of pathogens (or immune complexes) use C3-convertase [C4b2a] to cleave complement C3 into C3a and C3b (doi:10.1084/jem.125.2.359). However, in alternative pathway a small fraction of the C3 molecules are hydrolyzed to C3(H20) exposing new binding sites. This hydrated C3 [C3(H20)] recruits complement factor B [fB], which is then cleaved by complement factor D [fD] to result in formation of the minor form of C3-convertase [C3(H20)Bb] that cleaves C3 into C3a and C3b (doi:10.1084/jem.154.3.856). Further, addition of C3b to C3 convertase [C3bBb or C4b2a] results in C5 convertase [C3bBb3b or C4b2a3b], that cleaves complement C5 to C5a and C5b, is the last enzymatic step of the complement activation cascade (doi:10.1074/jbc.273.27.16828). During complement activation C5b interacts with complement C6, C7, C8 and C9 in a sequential and non-catalyzed manner to result in the formation of Terminal Complement Complex (TCC) (doi:10.1074/jbc.M111.219766). The entire network is considered as a simple recognition and elimination system of host-immune complexes and apoptotic and/or pathogens, and therefore promotes host immune homeostasis. The complement system is also involved in cross-talk with other processes related to coagulation, lipid metabolism and cancer. However, many pathogens counteract complement attack through a range of different mechanisms, such acquisition of host complement regulators to the surface of pathogen, or secretion of complement inactivation factors. In order to have a holistic view of the entire complement network, Dr. John D.Lambris group (University of Pennsylvania) developed the Complement Map Database (CMAP) which is a unique repository focused on documented molecular interactions described within the complement cascade and between complement and other biological systems. Information contained in CMAP (see doi:10.1093/bioinformatics/btt269) is entirely based on published experimental data and is fully revised by experts in the field. Further, the Signaling Gateway Molecule Pages (doi:10.1093/bioinformatics/btr190) has published a curated data on each protein involved in human complement activation pathways (refs. Dinasarapu et al, Chandrasekhar et al, Dinasarapu et al, Dinasarapu et al, Chandrasekhar et al, Chandrasekhar et al, Chandrasekhar et al, Chandrasekhar et al, Chandrasekhar et al, Chandrasekhar et al, Chandrasekhar et al, Dinasarapu et al, Dinasarapu et al, Min et al).

Diagram labels: Exogenous molecules (e.g. pathogenic); Endougenous (host) molecules; Complement proteins (host)
Notes on components:
- C4BP (C4BPA): Two isoforms exists (C4BPA and C4BPB).
- C1q: C1q is composed of 18 polypeptide chains: six A-chains, six B-chains, and six C-chains.
- SPICE: Small inhbitor of complement enzymes
- Gpm1p: A factor H-, FHL-1-, and plasminogen-binding surface protein of Candida albicans
- C5: Complement C5
- CR3: ITGAM and ITGB2
- C3c: Peptide fragment from complement C3
- SCP: Streptococcal C5a peptidase
- iC3b: Peptide fragment from complement C3
- C4-A (C4A): Complement C4 exists in two isoforms, C4-A and C4-B.
- C3f: Peptide fragment from complement C3
- C3bB3b: Alternative C5 convertase Complex Components C3b Bb
- TFECP: T. foetus extracellular cysteine proteinase
- C8 (C8A): Complement C8 exhists in 3 isoforms.
- C4b2b: Complex Components C4b C2b
- C3bBbP: Complex Components C3b Bb CFP
- CR4: ITGB2 and ITGAX
- C3bBb: Complex Components C3b Bb
- C4b2b3b: Classical C5 convertase Complex Components C4b C2b C3b
- CFD: Complement Factor D
- C3d: Peptide fragment from complement C3
- C3bB3bP: Alternative C5 convertase and CFP complex Complex Components C3b Bb CFP
Literature for components:
- C1q: PMID 10904115
References:
- Yang K et al. (2013) CMAP: Complement Map Database. Bioinformatics. PMID 23661693
- Dinasarapu AR, Chandrasekhar A, Sahu A, Subramaniam S (2012) Complement C3 UCSD Molecule Pages, 1 (2), 34-48. (doi: 10.6072/H0.MP.A004235.01). DOI 10.6072/H0.MP.A004235.01
- Chandrasekhar A et al. (2013) L-Ficolin. UCSD Molecule Pages, 2 (1), 37-44.. DOI 10.6072/H0.MP.A004266.01
- Dinasarapu AR et al. (2013) Mannose/mannan-binding lectin. UCSD Molecule Pages. DOI 10.6072/H0.MP.A004276.01
- Chandrasekhar A et al. (2013) MASP-2. UCSD Molecule Pages.. DOI 10.6072/H0.MP.A004275.01
- Chandrasekhar A et al. (2012) Complement C5. UCSD Molecule Pages , 1 (2), 61-70.. DOI 10.6072/H0.MP.A004240.01
- Chandrasekhar A et al. (2013) H-Ficolin. UCSD Molecule Pages.. DOI 10.6072/H0.MP.A004267.01
- Dinasarapu AR et al. (2013) Integrin beta-2. UCSD Molecule Pages.. DOI 10.6072/H0.MP.A004263.01
- Ricklin D et al. (2010) Complement: a key system for immune surveillance and homeostasis. Nat Immunol. PMID 20720586
- Chandrasekhar A et al. (2013) MASP-3. UCSD Molecule Pages.. DOI 10.6072/H0.MP.A008391.01
- Dinasarapu A et al. (2012) Complement factor H. UCSD Molecule Pages, 1 (2), 71-86. DOI 10.6072/H0.MP.A004256.01
- Chandrasekhar A et al. (2012) Complement C1q subcomponent subunit A. UCSD Molecule Pages, 1 (2), 49-60. DOI 10.6072/H0.MP.A004228.01
- Chandrasekhar A et al. (2013) MASP-1. UCSD Molecule Pages.. DOI 10.6072/H0.MP.A004274.01
- Dinasarapu AR et al. (2013) Complement C2. UCSD Molecule Pages.. DOI 10.6072/H0.MP.A004234.01
- Dinasarapu AR et al. (2011) Signaling gateway molecule pages--a data model perspective. Bioinformatics. PMID 21505029
- Chandrasekhar A et al. (2013) MAp44. UCSD Molecule Pages.. DOI 10.6072/H0.MP.A008392.01
- Min J, et al. (2014) Properdin. UCSD Molecule Pages.. DOI 10.6072/H0.MP.A004258.01
- Kishore U et al. (2000) C1q: structure, function, and receptors. Immunopharmacology. PMID 10904115